Reaction: 1-16:1(9Z)-2-lysophosphatidylcholine + Triacylglycerol (16:0/16:0/18:3(6Z,9Z,12Z)) = Phosphatidylcholine(16:1(9Z)/18:3(6Z,9Z,12Z)) + 1,2-dihexadecanoyl-sn-glycerol
Not balanced or not checked.
Compounds:
- 1-16:1(9Z)-2-lysophosphatidylcholine (MNXM1091650; biggM:1agpc161)
- Triacylglycerol (16:0/16:0/18:3(6Z,9Z,12Z)) (MNXM1094175; biggM:tag160160183n6)
- Phosphatidylcholine(16:1(9Z)/18:3(6Z,9Z,12Z)) (MNXM1093739; biggM:pc1619Z183n6)
- 1,2-dihexadecanoyl-sn-glycerol (MNXM3132; chebi:82929), C35H68O5, charge 0, SMILES CCCCCCCCCCCCCCCC(=O)OC[C@H](CO)OC(=O)CCCCCCCCCCCCCCC

The same reaction in each source database:
- BiGG: 1-16:1(9Z)-2-lysophosphatidylcholine + Triacylglycerol (16:0/16:0/18:3(6Z,9Z,12Z)) = 1,2-Diacyl-sn-glycerol (dihexadecanoyl, n-C16:0) + Phosphatidylcholine(16:1(9Z)/18:3(6Z,9Z,12Z))

Names: Phospholipid: diacylglycerol acyltransferase (16:0/16:0/18:3(6Z,9Z,12Z))

Source identifiers: BiGG PLDAGAT_PALM_PALM_GLNA_PC_3_c
MetaNetX MNXR162046
